Grik1 (MGI:MGI:95814)
GO-CAM causal activity model. Organism: Mus musculus.

Annotated activities:
- Grik1 has kainate selective glutamate receptor activity; occurs in CNS neuron (sensu Vertebrata); occurs in accumbens nucleus [genetic interaction: PMID 11985817]
- Grik1 has kainate selective glutamate receptor activity; occurs in dorsal root ganglion; occurs in neuron [mutant phenotype: PMID 12223554]
- Grik1 has kainate selective glutamate receptor activity; occurs in CNS neuron (sensu Vertebrata); occurs in hippocampus [direct assay: PMID 17174564]
- Grik1 has kainate selective glutamate receptor activity; occurs in hippocampus CA1 [direct assay: PMID 15483117]
- Grik1 has kainate selective glutamate receptor activity; occurs in hippocampus CA3; occurs in interneuron [mutant phenotype: PMID 15509753]
- Grik1 acts causally upstream of or within negative regulation of synaptic transmission, glutamatergic (occurs in presynapse) [genetic interaction: PMID 11985817]
- Grik1 acts causally upstream of or within excitatory postsynaptic potential (occurs in substantia gelatinosa; occurs in surface ectodermal cell) [mutant phenotype: PMID 14724198]
- Grik1 acts causally upstream of or within membrane depolarization (occurs in GABAergic neuron; occurs in amygdala) [mutant phenotype: PMID 17245443]
- Grik1 acts causally upstream of or within excitatory postsynaptic potential (occurs in CNS neuron (sensu Vertebrata); occurs in accumbens nucleus) [genetic interaction: PMID 11985817]
- Grik1 acts causally upstream of or within synaptic transmission, glutamatergic (occurs in cingulate cortex) [genetic interaction: PMID 15928066]
- Grik1 acts causally upstream of or within excitatory postsynaptic potential (occurs in surface ectodermal cell; occurs in hippocampus CA3) [mutant phenotype: PMID 11069933]
- Grik1 acts causally upstream of or within positive regulation of synaptic transmission, GABAergic [mutant phenotype: PMID 17245443]
- Grik1 acts causally upstream of or within inhibitory postsynaptic potential (occurs in neuron; occurs in dorsal root ganglion) [mutant phenotype: PMID 12223554]
- Grik1 acts causally upstream of or within behavioral response to pain [mutant phenotype: PMID 15673679]
- Grik1 acts causally upstream of or within synaptic transmission, glutamatergic (occurs in hippocampus CA3) [mutant phenotype: PMID 15509753]
- Grik1 acts causally upstream of or within excitatory postsynaptic potential (occurs in Purkinje cell; occurs in cerebellum) [mutant phenotype: PMID 14715943]
- Grik1 acts causally upstream of or within inhibitory postsynaptic potential (occurs in hippocampus CA1; occurs in pyramidal neuron) [genetic interaction: PMID 11144357]
- Grik1 acts causally upstream of or within positive regulation of gamma-aminobutyric acid secretion [mutant phenotype: PMID 17245443]
- Grik1 acts causally upstream of or within regulation of membrane potential (occurs in hippocampus) [direct assay: PMID 17174564]
- Grik1 acts causally upstream of or within regulation of membrane potential (occurs in dorsal root ganglion) [mutant phenotype: PMID 10516295]
- Grik1 acts causally upstream of or within regulation of membrane potential (occurs in hippocampus CA3) [mutant phenotype: PMID 15513934]
- Grik1 acts causally upstream of or within adult behavior [mutant phenotype: PMID 17245443]
- Grik1 has protein binding; input Neto1; occurs in brain [physical interaction: PMID 21734292]
- Grik1 has protein binding; input Grik2 [physical interaction: PMID 17174564]
- Grik1 has protein binding; input Grik5 [physical interaction: PMID 17174564]
- Grik1 has protein binding; input Neto2; occurs in brain [physical interaction: PMID 21734292]
Other statements:
- Grik1 (located in dendrite (part of hippocampus; part of surface ectodermal cell)) [direct assay: PMID 17174564]
- Grik1 (located in membrane) [direct assay: PMID 15014126]
- Grik1 (located in postsynaptic density (part of brain)) [direct assay: PMID 21734292]
- Grik1 (located in postsynaptic density) [direct assay: PMID 24069373]
- Grik1 (located in presynaptic membrane (part of surface ectodermal cell; part of substantia gelatinosa)) [direct assay: PMID 14724198]
- Grik1 (located in synapse) [direct assay: PMID 21734292]
- Grik1 (part of ionotropic glutamate receptor complex) [curator inference: PMID 12223554]
- Grik1 (part of kainate selective glutamate receptor complex) [physical interaction: PMID 17174564]
- presynaptic membrane (part of substantia gelatinosa) [direct assay: PMID 11985817]